MNXR168546: reaction in the MetaNetX namespace

Reaction: a 1-acyl-sn-glycero-3-phosphoethanolamine + a fatty acid = a 1,2-diacyl-sn-glycero-3-phosphoethanolamine + H2O
Not balanced or not checked.

The same reaction in each source database:
- Rhea 44604: a 1,2-diacyl-sn-glycero-3-phosphoethanolamine + H2O = a 1-acyl-sn-glycero-3-phosphoethanolamine + a fatty acid + H(+)
